Hydroxybutyrates
Mus musculus, Comparative Toxicogenomics Database, MeSH D006885

Effects on cell and tissue processes:
- [sodium arsenite affects propionate metabolic process] which results in increased abundance of Hydroxybutyrates, in Serum (PMID 25367288)
